Pathway: L-methionine biosynthesis via de novo pathway
Organism: Actinobacillus pleuropneumoniae serotype 5b (strain L20)

Class: Amino-acid biosynthesis

Sub-pathway: L-methionine from L-homocysteine (MetE route)
Step 1 of 1: 5-methyltetrahydropteroyltriglutamate--homocysteine methyltransferase, gene metE (APL_1155), UniProt A3N1F9, EC 2.1.1.14
  5-methyltetrahydropteroyltri-L-glutamate + L-homocysteine = tetrahydropteroyltri-L-glutamate + L-methionine [RHEA:21196]
  Cofactors: Zn(2+)
  Evidence for the pathway: by sequence model
